4-nitrobenzofurazan
Rattus norvegicus, Comparative Toxicogenomics Database, MeSH C011514

Interactions in context:
- [Cholecystokinin analog binds to 4-nitrobenzofurazan] which binds to and results in increased activity of CCKAR protein (PMID 16779661)
